Copper
Caenorhabditis elegans, Comparative Toxicogenomics Database, MeSH D003300

Copper results in increased activity of promoter:
- cep-1, cyp-29A2, cyp-34A9, cyp-35A2, elt-2, gpx-5, gpx-6, gst-1, gst-4, hsf-1, hsp-16.1, hsp-16.2, hsp-3, hsp-6, hsp-60, hsp-70, mtl-1, mtl-2, sod-1, sod-3 (PMID 22037694)

Copper results in increased expression of mRNA:
- ctl-1, gpx-5, hsp-16.2, hsp-60, prdx-2, skn-1, sod-1 (PMID 21706413)
- mtl-2 (PMID 36918407)

Copper results in decreased expression of mRNA:
- ctl-2, sod-2 (PMID 21706413)

Copper affects the localization of protein:
- daf-16 (PMID 16973122)

Interactions in context:
- APL-1 protein binds to and results in decreased susceptibility to Copper (PMID 11784781)
- APL-1 protein binds to Copper (PMID 24276282)
- CDF-1 protein mutant form results in decreased susceptibility to Copper (PMID 14685271)
- HMT-1 protein results in decreased susceptibility to Copper (PMID 20221439)
- LRRK2 gene mutant form results in increased susceptibility to [Copper Sulfate results in increased abundance of Copper] (PMID 39067045)
- MEK-1 results in decreased susceptibility to Copper (PMID 11013217)
- PRKN gene mutant form results in increased susceptibility to [Copper Sulfate results in increased abundance of Copper] (PMID 39067045)
- SUR-7 protein mutant form results in decreased susceptibility to Copper (PMID 14685271)

Effects on cell and tissue processes:
- Copper results in increased detection of oxidative stress (PMID 36918407)
- [Copper co-treated with zinc chloride] results in decreased developmental growth involved in morphogenesis, in Neurons, Muscles (PMID 37302585)
- Copper results in decreased developmental growth involved in morphogenesis, in Neurons, Muscles (PMID 37302585)
- [[LRRK2 gene mutant form results in increased susceptibility to [Copper Sulfate results in increased abundance of Copper]] which results in decreased dopamine biosynthetic process] which results in decreased abundance of Dopamine (PMID 39067045)
- [[PRKN gene mutant form results in increased susceptibility to [Copper Sulfate results in increased abundance of Copper]] which results in decreased dopamine biosynthetic process] which results in decreased abundance of Dopamine (PMID 39067045)
- [LRRK2 gene mutant form results in increased susceptibility to [Copper Sulfate results in increased abundance of Copper]] which results in decreased dopaminergic neuron differentiation, in Dopaminergic Neurons (PMID 39067045)
- [PRKN gene mutant form results in increased susceptibility to [Copper Sulfate results in increased abundance of Copper]] which results in decreased dopaminergic neuron differentiation, in Dopaminergic Neurons (PMID 39067045)
- Copper affects glutathione metabolic process, in Body Regions (PMID 36918407)
- [Copper affects glutathione metabolic process] which results in decreased abundance of Glutathione, in Body Regions (PMID 36918407)
- Copper results in decreased growth, in Body Regions (PMID 36918407)
- Copper results in increased lipid oxidation, in Body Regions (PMID 36918407)
- [Copper results in increased lipid oxidation] which results in increased abundance of Malondialdehyde, in Body Regions (PMID 36918407)
- Copper results in decreased locomotion involved in locomotory behavior, in Head (PMID 36918407)
- Copper results in decreased locomotion involved in locomotory behavior, in Body Regions (PMID 36918407)
- Copper results in increased negative regulation of mechanosensory behavior, in Neurons, Muscles (PMID 37302585)
- [zinc chloride co-treated with Copper] results in increased negative regulation of mechanosensory behavior, in Neurons, Muscles (PMID 37302585)
- Copper results in decreased neuron cellular homeostasis, in Neurons, Muscles (PMID 37302585)
- Rutin inhibits the reaction [Copper results in decreased neuron cellular homeostasis], in Neurons, Muscles (PMID 37302585)
- Rutin inhibits the reaction [[zinc chloride co-treated with Copper] results in decreased neuron cellular homeostasis], in Neurons, Muscles (PMID 37302585)
- [zinc chloride co-treated with Copper] results in decreased neuron cellular homeostasis, in Neurons, Muscles (PMID 37302585)
- Copper results in decreased neuron development, in Neurons, Muscles (PMID 37302585)
- Rutin inhibits the reaction [[Copper co-treated with zinc chloride] results in decreased neuron development], in Neurons, Muscles (PMID 37302585)
- Rutin inhibits the reaction [Copper results in decreased neuron development], in Neurons, Muscles (PMID 37302585)
- [zinc chloride co-treated with Copper] results in decreased neuron development, in Neurons, Muscles (PMID 37302585)
- Copper affects reactive oxygen species metabolic process, in Body Regions (PMID 36918407)
- [Copper affects reactive oxygen species metabolic process] which results in increased abundance of Reactive Oxygen Species, in Body Regions (PMID 36918407)
